MNXR168619: peptidyl-glutamate 4-carboxylase

Reaction: L-glutamyl-[protein] + phylloquinol + CO2 + O2 = 4-carboxy-L-glutamyl-[protein] + 2,3-epoxyphylloquinone + H2O
Not balanced or not checked.
Compounds:
- L-glutamyl-[protein] (MNXM1089969; rheaG:10208)
- phylloquinol (MNXM1364297; chebi:28433), C31H48O2, charge 0, SMILES CC1=C(C/C=C(\C)CCC[C@H](C)CCC[C@H](C)CCCC(C)C)C(O)=C2C=CC=CC2=C1O
- CO2 (MNXM13; chebi:16526), CO2, charge 0, SMILES O=C=O
- O2 (MNXM735438; chebi:15379), O2, charge 0, SMILES O=O
- 4-carboxy-L-glutamyl-[protein] (MNXM1090241; rheaG:11094)
- 2,3-epoxyphylloquinone (MNXM1370934; chebi:15759), C31H46O3, charge 0, SMILES C/C(=C\CC12OC1(C)C(=O)C1=C(C=CC=C1)C2=O)CCC[C@H](C)CCC[C@H](C)CCCC(C)C
- H2O (WATER; mnx:WATER), H2O, charge 0, SMILES [H]O[H]
EC numbers: 4.1.1.90 (peptidyl-glutamate 4-carboxylase)

The same reaction in each source database:
- Rhea 45140: 4-carboxy-L-glutamyl-[protein] + 2,3-epoxyphylloquinone + H2O + H(+) = phylloquinol + L-glutamyl-[protein] + CO2 + O2
